Pathway: tetrahydrofolate interconversion
Organism: Ensifer sp

Class: One-carbon metabolism

Member: 2-methylserine hydroxymethyltransferase, gene mshmt, UniProt B2DEV1, EC 2.1.2.7
  (6R)-5,10-methylene-5,6,7,8-tetrahydrofolate + D-alanine + H2O = 2-methylserine + (6S)-5,6,7,8-tetrahydrofolate [RHEA:10064] PMID:18997407
  Cofactors: pyridoxal 5'-phosphate
  Location: Cytoplasm
  Function: Catalyzes the reversible interconversion of alpha-methyl-L-serine to D-alanine with tetrahydrofolate (THF) serving as the one-carbon carrier. Cannot use alpha-methyl-D-serine, L-serine, D-serine or L-alanine.
  Evidence for the pathway: by sequence model
